Left side:
- L-rhamnopyranose (inside): CHEBI:62346; formula C6H12O5, charge 0; SMILES C[C@@H]1OC(O)[C@H](O)[C@H](O)[C@H]1O
- H(+) [hydron] (inside): CHEBI:15378; formula H, charge 1; SMILES [H+]
Right side:
- L-rhamnopyranose (outside): CHEBI:62346; formula C6H12O5, charge 0; SMILES C[C@@H]1OC(O)[C@H](O)[C@H](O)[C@H]1O
- H(+) [hydron] (outside): CHEBI:15378; formula H, charge 1; SMILES [H+]
Reaction SMILES (left to right): C[C@@H]1OC(O)[C@H](O)[C@H](O)[C@H]1O.[H+]>>C[C@@H]1OC(O)[C@H](O)[C@H](O)[C@H]1O.[H+]
Status: approved, transport across a membrane, chemically balanced.

Enzymes curated in Swiss-Prot (57 proteins, 57 organisms):
- Escherichia coli (strain K12): rhaT, L-rhamnose-proton symporter (P27125; physiological direction right-to-left; experimental; PMID:8384447, PMID:1650346)
- Citrobacter koseri (strain ATCC BAA-895 / CDC 4225-83 / SGSC4696): rhaT, L-rhamnose-proton symporter (A8AL22; physiological direction right-to-left; by sequence model)
- Cronobacter sakazakii (strain ATCC BAA-894) (Enterobacter sakazakii): rhaT, L-rhamnose-proton symporter (A7ML63; physiological direction right-to-left; by sequence model)
- Enterobacter sp. (strain 638): rhaT, L-rhamnose-proton symporter (A4WG89; physiological direction right-to-left; by sequence model)
- Escherichia coli (strain 55989 / EAEC): rhaT, L-rhamnose-proton symporter (B7L9F9; physiological direction right-to-left; by sequence model)
- Escherichia coli (strain ATCC 8739 / DSM 1576 / NBRC 3972 / NCIMB 8545 / WDCM 00012 / Crooks): rhaT, L-rhamnose-proton symporter (B1IVH1; physiological direction right-to-left; by sequence model)
- Escherichia coli (strain K12 / DH10B): rhaT, L-rhamnose-proton symporter (B1XB74; physiological direction right-to-left; by sequence model)
- Escherichia coli (strain K12 / MC4100 / BW2952): rhaT, L-rhamnose-proton symporter (C5A075; physiological direction right-to-left; by sequence model)
- Escherichia coli (strain SE11): rhaT, L-rhamnose-proton symporter (B6I4Q0; physiological direction right-to-left; by sequence model)
- Escherichia coli (strain SMS-3-5 / SECEC): rhaT, L-rhamnose-proton symporter (B1LMU8; physiological direction right-to-left; by sequence model)
- Escherichia coli (strain UTI89 / UPEC): rhaT, L-rhamnose-proton symporter (Q1R412; physiological direction right-to-left; by sequence model)
- Escherichia coli O127:H6 (strain E2348/69 / EPEC): rhaT, L-rhamnose-proton symporter (B7UNM8; physiological direction right-to-left; by sequence model)
- Escherichia coli O139:H28 (strain E24377A / ETEC): rhaT, L-rhamnose-proton symporter (A7ZUB9; physiological direction right-to-left; by sequence model)
- Escherichia coli O157:H7: rhaT, L-rhamnose-proton symporter (Q8X3T0; physiological direction right-to-left; by sequence model)
- Escherichia coli O17:K52:H18 (strain UMN026 / ExPEC): rhaT, L-rhamnose-proton symporter (B7NFK5; physiological direction right-to-left; by sequence model)
- Escherichia coli O1:K1 / APEC: rhaT, L-rhamnose-proton symporter (A1AI84; physiological direction right-to-left; by sequence model)
- Escherichia coli O45:K1 (strain S88 / ExPEC): rhaT, L-rhamnose-proton symporter (B7MI40; physiological direction right-to-left; by sequence model)
- Escherichia coli O6:H1 (strain CFT073 / ATCC 700928 / UPEC): rhaT, L-rhamnose-proton symporter (Q8FBD6; physiological direction right-to-left; by sequence model)
- Escherichia coli O6:K15:H31 (strain 536 / UPEC): rhaT, L-rhamnose-proton symporter (Q0TAF6; physiological direction right-to-left; by sequence model)
- Escherichia coli O7:K1 (strain IAI39 / ExPEC): rhaT, L-rhamnose-proton symporter (B7NU99; physiological direction right-to-left; by sequence model)
- Escherichia coli O8 (strain IAI1): rhaT, L-rhamnose-proton symporter (B7M6V9; physiological direction right-to-left; by sequence model)
- Escherichia coli O81 (strain ED1a): rhaT, L-rhamnose-proton symporter (B7N2P9; physiological direction right-to-left; by sequence model)
- Escherichia coli O9:H4 (strain HS): rhaT, L-rhamnose-proton symporter (A8A711; physiological direction right-to-left; by sequence model)
- Escherichia fergusonii (strain ATCC 35469 / DSM 13698 / CCUG 18766 / IAM 14443 / JCM 21226 / LMG 7866 / NBRC 102419 / NCTC 12128 / CDC 0568-73): rhaT, L-rhamnose-proton symporter (B7LVD6; physiological direction right-to-left; by sequence model)
- Klebsiella pneumoniae subsp. pneumoniae (strain ATCC 700721 / MGH 78578): rhaT, L-rhamnose-proton symporter (A6TGB1; physiological direction right-to-left; by sequence model)
- Klebsiella variicola (strain 342) (Klebsiella pneumoniae): rhaT, L-rhamnose-proton symporter (B5XZ47; physiological direction right-to-left; by sequence model)
- Mannheimia succiniciproducens (strain KCTC 0769BP / MBEL55E): rhaT, L-rhamnose-proton symporter (Q65Q27; physiological direction right-to-left; by sequence model)
- Pectobacterium atrosepticum (strain SCRI 1043 / ATCC BAA-672) (Erwinia carotovora subsp. atroseptica): rhaT, L-rhamnose-proton symporter (Q6DA13; physiological direction right-to-left; by sequence model)
- Pectobacterium carotovorum subsp. carotovorum (strain PC1): rhaT, L-rhamnose-proton symporter (C6DJS3; physiological direction right-to-left; by sequence model)
- Salmonella agona (strain SL483): rhaT, L-rhamnose-proton symporter (B5F0N1; physiological direction right-to-left; by sequence model)
- Salmonella choleraesuis (strain SC-B67): rhaT, L-rhamnose-proton symporter (Q57HG6; physiological direction right-to-left; by sequence model)
- Salmonella dublin (strain CT_02021853): rhaT, L-rhamnose-proton symporter (B5FPP7; physiological direction right-to-left; by sequence model)
- Salmonella enteritidis PT4 (strain P125109): rhaT, L-rhamnose-proton symporter (B5QWY6; physiological direction right-to-left; by sequence model)
- Salmonella gallinarum (strain 287/91 / NCTC 13346): rhaT, L-rhamnose-proton symporter (B5RFC1; physiological direction right-to-left; by sequence model)
- Salmonella heidelberg (strain SL476): rhaT, L-rhamnose-proton symporter (B4TBY5; physiological direction right-to-left; by sequence model)
- Salmonella newport (strain SL254): rhaT, L-rhamnose-proton symporter (B4SZZ5; physiological direction right-to-left; by sequence model)
- Salmonella paratyphi A (strain AKU_12601): rhaT, L-rhamnose-proton symporter (B5BJH0; physiological direction right-to-left; by sequence model)
- Salmonella paratyphi A (strain ATCC 9150 / SARB42): rhaT, L-rhamnose-proton symporter (Q5PKI0; physiological direction right-to-left; by sequence model)
- Salmonella paratyphi B (strain ATCC BAA-1250 / SPB7): rhaT, L-rhamnose-proton symporter (A9MZD0; physiological direction right-to-left; by sequence model)
- Salmonella paratyphi C (strain RKS4594): rhaT, L-rhamnose-proton symporter (C0Q3L6; physiological direction right-to-left; by sequence model)
- Salmonella schwarzengrund (strain CVM19633): rhaT, L-rhamnose-proton symporter (B4TPR1; physiological direction right-to-left; by sequence model)
- Salmonella typhi: rhaT, L-rhamnose-proton symporter (Q8Z2V6; physiological direction right-to-left; by sequence model)
- Salmonella typhimurium (strain LT2 / SGSC1412 / ATCC 700720): rhaT, L-rhamnose-proton symporter (P27135; physiological direction right-to-left; by sequence model)
- Shigella boydii serotype 18 (strain CDC 3083-94 / BS512): rhaT, L-rhamnose-proton symporter (B2TVP9; physiological direction right-to-left; by sequence model)
- Shigella boydii serotype 4 (strain Sb227): rhaT, L-rhamnose-proton symporter (Q31U82; physiological direction right-to-left; by sequence model)
- Shigella dysenteriae serotype 1 (strain Sd197): rhaT, L-rhamnose-proton symporter (Q32A72; physiological direction right-to-left; by sequence model)
- Shigella flexneri: rhaT, L-rhamnose-proton symporter (Q83PD8; physiological direction right-to-left; by sequence model)
- Shigella sonnei (strain Ss046): rhaT, L-rhamnose-proton symporter (Q3YV70; physiological direction right-to-left; by sequence model)
- Yersinia pestis: rhaT, L-rhamnose-proton symporter (Q8ZIZ8; physiological direction right-to-left; by sequence model)
- Yersinia pestis (strain Pestoides F): rhaT, L-rhamnose-proton symporter (A4TRS5; physiological direction right-to-left; by sequence model)
- Yersinia pestis bv. Antiqua (strain Angola): rhaT, L-rhamnose-proton symporter (A9QYR5; physiological direction right-to-left; by sequence model)
- Yersinia pestis bv. Antiqua (strain Antiqua): rhaT, L-rhamnose-proton symporter (Q1C0W4; physiological direction right-to-left; by sequence model)
- Yersinia pestis bv. Antiqua (strain Nepal516): rhaT, L-rhamnose-proton symporter (Q1CEB8; physiological direction right-to-left; by sequence model)
- Yersinia pseudotuberculosis serotype I (strain IP32953): rhaT, L-rhamnose-proton symporter (Q66FF0; physiological direction right-to-left; by sequence model)
- Yersinia pseudotuberculosis serotype IB (strain PB1/+): rhaT, L-rhamnose-proton symporter (B2K1W7; physiological direction right-to-left; by sequence model)
- Yersinia pseudotuberculosis serotype O:1b (strain IP 31758): rhaT, L-rhamnose-proton symporter (A7FN78; physiological direction right-to-left; by sequence model)
- Yersinia pseudotuberculosis serotype O:3 (strain YPIII): rhaT, L-rhamnose-proton symporter (B1JNC3; physiological direction right-to-left; by sequence model)

Literature: PMID:8384447, PMID:8262918, PMID:1551902

These participants make up RHEA:29947: L-rhamnopyranose(in) + H(+)(in) = L-rhamnopyranose(out) + H(+)(out)
Cross-references: EcoCyc TRANS-RXN-112; MetaCyc TRANS-RXN-112
